A compound

## Properties
* Formula: C35H56O14
* Exact mass: 700.367
* Mol weight: 700.8107
* Sequence: 0 Mak  1 Mtd  2 Mad  3 Man  4 Mte  5 Mtk  6 Mtn  7 Man
* Type: PK
* Organism: Streptomyces bikiniensis
* Gene: 0-2 ChmGI [UP:Q5SFB4]; 3 ChmGII [UP:Q5SFB3]; 4-5 ChmGIII [UP:Q5SFB2]; 6 ChmGIV [UP:Q5SFB1]; 7 ChmGV [UP:Q5SFB0]

## Classification
* Lipids > PK  Polyketides > PK04 Macrolides and lactone polyketides

This compound is Chalcomycin.
KEGG compound C15678

## Cross-references
* CAS: 20283-48-1
* PubChem: 47205004
* ChEBI: 80016
* NIKKAJI: J13.350G
